SynGO synapse annotation of Nos1
Organism: Mus musculus
Type: Gene Ontology causal activity model
Rationale: Fig 5, in the calyx of Hell synapses NO Reduces Synaptic Strength by Depressing Postsynaptic AMPAR and NMDAR Literal: "Patch-clamp recordings from innervated MNTB neurons exhibited calyceal EPSCs with a mean amplitude of 7.9 nA at the holding potential of -60 mV. NO donors (SNP, 100 mM or DEA, 100 mM) suppressed the evoked AMPAR-mediated EPSCs by 35% ± 4% (n = 7) and slowed the decay kinetics from 0.37 ± 0.07 ms to 0.86 ± 0.2 ms (HP = -60 mV, 37C, Figures 5A-5D). Similar observations were made for NMDAR-mediated currents with a mean amplitude of 1.8 nA (HP = +50 mV, Figures 5B-5D). The inhibition of both the AMPAR- and NMDAR-mediated EPSCs was mimicked by an SSP, and this was blocked by perfusion with the nNOS antagonist 1400W (10 mM). Although some of these changes could be mediated by either presynaptic or postsynaptic mechanisms, examination of spontaneous miniature EPSCs (mEPSC) in MNTB neurons clearly shows a postsynaptic mechanism. NO donors had no significant effect on release probability, since mEPSC frequencies were unchanged on perfusion of SNP (fcontrol = 7.0 ± 2.9 Hz; fNO = 6.6 ± 3.8 Hz, n = 5). But mEPSC amplitudes were reduced by 27.2% ± 2.3% and their decay kinetics slowed to a similar extent as for evoked EPSCs (mEPSCControl = -73.7 ± 4.8 pA; mEPSCNO = -53.7 ± 4.2 pA; tControl = 0.34 ± 0.02 ms; tNO = 0.51 ± 0.01 ms; HP = -60 mV, p < 0.05, paired Student's t test, n = 5; Figures 5E and 5F). Data from the same neuron showed identical changes for evoked EPSCs and mEPSCs on SNP application (inset, Figure 5E). Mean data show comparable significant changes (inset, Figure 5F) and in a further three cases synaptic stimulation with an SSP caused a similar 34.9% ± 11.3% reduction in mEPSC amplitudes. The equivalent depression of amplitude and slowed time course for both miniature and evoked EPSCs is incompatible with a presynaptic mechanism but is consistent with a postsynaptic modulation of AMPAR and NMDAR and is similar to that reported for AMPAR in the hippocampus (Lei et al., 2000). These results confirm that NO has multiple postsynaptic sites of modulatory action: it suppresses postsynaptic Kv3 potassium channels and reduces and slows the evoked calyceal EPSC. Fig. 8, activity-dependent changes in the calyx of Hell synapses are absent in NOS1 KO mouse Literal: "Whole-cell patch recordings were made from five MNTB neurons receiving calyceal inputs in brain slices from the KN2 mouse (Gyurko et al., 2002). The synaptic inputs were of similar magnitude to control animals (10.9 ± 1.1 nA, -60 mV, n = 5, data not shown). Outward potassium currents were also of similar magnitude to normal animals (Figure 8A, open triangles) and were sensitive to 3 mM TEA (data not shown). The outward current was unaffected by delivery of a SSP (open squares), and no change was observed in AP half-width following a SSP (Figure 8B). Furthermore, delivery of short synaptic trains (300 Hz, 150 ms) always generated postsynaptic APs, and this too was unaffected by a prior SSP (Figure 8C). In one case, application of an NO-donor after a negative SSP response, suppressed outward K+ currents, EPSCs, and broaden AP half-width, confirming that downstream components of the signaling pathway were otherwise intact in the KO animal." 8/11/2017 Pim - In this paper, NO (produced by nNOS) is shown to act as a volumentransmitter released from postsynapses to influcence the properties of ion channels localized in the postsynapse of neighboring synapses. Presynaptic changes in SV release could not be observed.. Experimental description: Mouse brains are used for the electrophysiological experiments. Literal from M&M: "In Vitro Preparations CBA/CaJ and KN2 (Gyurko et al., 2002) mice aged P10-P35 were killed by decapitation in accordance with the UK Animals (Scientific Procedures) Act 1986, and brainstem slices containing the superior olivary complex (SOC) were prepared as previously described (Barnes-Davies and Forsythe, 1995)."
Gene products: Nos1

Annotated activities:
1. activity of Nos1 [PMID 19038221]
   part of: synaptic signaling by nitric oxide (occurs in calyx of Held) [PMID 19038221]